Pathway figure: Ubiquitin-binding activity of HDAC6
Paper: Histone Deacetylase 6 and the Disease Mechanisms of α-Synucleinopathies. Miguel Lemos, et al. Front Synaptic Neurosci. 2020;12:586453. PMC7518386, F3
Candidate Homo sapiens genes, from OCR of the figure and alias matching: HMBS, VCP, EIF4G2, PSMD2, CFDP1, GEMIN4, HDAC6

Caption: The ubiquitin-binding activity of HDAC6. The presence of a ubiquitin-binding domain in HDAC6 allows it to interact with higher affinity to poly-ubiquitinated protein chains. (A) Under physiological conditions, HDAC6 and the chaperone-like P97/VCP constitute a complex whereas an excess of P97/VCP over HDAC6 facilitates the release of ubiquitinated proteins for degradation in the proteasome. (B) In several neurodegenerative disorders, the formation of protein aggregates leads to a dysfunctional ubiquitin-proteasome system (UPS) and consequent accumulation of poly-ubiquitinated proteins. HDAC6 senses the increase in poly-ubiquitin chains and binds to them with higher affinity coordinating an alternative cellular protein degradation pathway.
